Organism: Homo sapiens

Complexes listed under this subunit:
- [this subunit] x2 [PDB; PDB:7e5a, PDB:7e59, PDB:7ckf]

Subunit: GBP5